PI transport in Acinetobacter baumannii AYE
Subsystem of Curated model of A. baumannii AYE (BioModels MODEL2406250007), a genome-scale metabolic model of Acinetobacter baumannii AYE. It holds 1 reaction and 1 gene.

1. Phosphate transport in/out via three Na+ symporter
   3 Sodium [extracellular space] + Phosphate [extracellular space] → 3 Sodium [cytosol] + Phosphate [cytosol]
   Genes: ABAYE_RS15815
   MetaNetX MNXR102874